Ortholog: violacein biosynthesis protein VioB
KEGG ortholog K20087
Symbol: vioB

Reactions catalysed:
  2 IPA imine <=> Protodeoxyviolaceinic acid (R11131)

Pathways:
  Staurosporine biosynthesis (map00404)
  Metabolic pathways (map01100)
  Biosynthesis of secondary metabolites (map01110)
  Quorum sensing (map02024)

Modules:
  Violacein biosynthesis, tryptophan => violacein (M00808)

References:
  Mizuoka T et al. Novel tryptophan metabolites, chromoazepinone A, B and C, produced by a blocked mutant of Chromobacterium violaceum, the biosynthetic implications and the biological activity of chromoazepinone A and B. Org Biomol Chem 8:3157-63 (2010) doi:10.1039/c003837g
